Left side:
- L-alanyl-L-glutamate [L-alanyl-L-glutamate(1−)] (outside): CHEBI:61396; formula C8H13N2O5, charge -1; SMILES C[C@H]([NH3+])C(=O)N[C@@H](CCC(=O)[O-])C(=O)[O-]
- H(+) [hydron] (outside): CHEBI:15378; formula H, charge 1; SMILES [H+]
Right side:
- L-alanyl-L-glutamate [L-alanyl-L-glutamate(1−)] (inside): CHEBI:61396; formula C8H13N2O5, charge -1; SMILES C[C@H]([NH3+])C(=O)N[C@@H](CCC(=O)[O-])C(=O)[O-]
- H(+) [hydron] (inside): CHEBI:15378; formula H, charge 1; SMILES [H+]
Reaction SMILES (left to right): C[C@H]([NH3+])C(=O)N[C@@H](CCC(=O)[O-])C(=O)[O-].[H+]>>C[C@H]([NH3+])C(=O)N[C@@H](CCC(=O)[O-])C(=O)[O-].[H+]
Status: approved, transport across a membrane, chemically balanced.

Literature: PMID:19703419, PMID:9755050

These participants make up RHEA:35131: L-alanyl-L-glutamate(out) + H(+)(out) = L-alanyl-L-glutamate(in) + H(+)(in)
Specific form of: a dipeptide(out) + H(+)(out) = a dipeptide(in) + H(+)(in) (RHEA:64392)
